EC 1.1.3.7: aryl-alcohol oxidase

Other names: veratryl alcohol oxidase
Class: Oxidoreductases (EC 1.-.-.-) > Acting on the CH-OH group of donors (EC 1.1.-.-) > With oxygen as acceptor (EC 1.1.3.-)
Reaction catalysed:
- an aromatic primary alcohol + O2 = an aromatic aldehyde + H2O2
Rhea reactions: an aromatic primary alcohol + O2 = an aromatic aldehyde + H2O2 (RHEA:17541)
Comments:
- Oxidizes many primary alcohols containing an aromatic ring; best substrates are (2-naphthyl)methanol and 3-methoxybenzyl alcohol.
